Candidate Homo sapiens genes, from OCR of the figure and alias matching: ARAF, BRAF, RAF1, PRKCA, PRKCE, PRKCG, PRKCH, PRKCQ, PRKCB, PRKCD, PRKCI, PRKCZ, PRKD3, MAP2K1, MAP2K2, MAPK3, MAPK1, MTF2

Caption: The Raf/MEK/ERK signaling cascade, primarily instigated by Y490 of TrkA, is essential for PC12 cell differentiation. Y785 instigates the PLCγ-PKC pathway, which feeds into the Raf/MEK/ERK signaling cascade. Mutating Y785 or inhibiting the PLCγ-PKC pathway results in diminished receptor-mediated ERK signaling and differentiation in PC12 cells.
Paper: Optogenetic delineation of receptor tyrosine kinase subcircuits in PC12 cell differentiation. John S. Khamo, et al. Cell Chem Biol. ;26(3):400-410.e3. PMC7372508, F6
Pathway figure: Proposed model for the role of Y490 and Y785 in TrkA-mediated PC12 cell differentiation
